Selenocysteinyl-tRNA(Sec) biosynthesis in Helicobacter pylori (strain J99 / ATCC 700824) (Campylobacter pylori J99)

Class: Aminoacyl-tRNA biosynthesis

Sub-pathway: L-seryl-tRNA(Sec) from L-serine and tRNA(Sec)
Step 1 of 1: Serine--tRNA ligase, gene serS (jhp_1373), UniProt Q9ZJD9, EC 6.1.1.11
  tRNA(Ser) + L-serine + ATP = L-seryl-tRNA(Ser) + AMP + diphosphate + H(+) [RHEA:12292]
  tRNA(Sec) + L-serine + ATP = L-seryl-tRNA(Sec) + AMP + diphosphate + H(+) [RHEA:42580]
  Location: Cytoplasm
  Function: Catalyzes the attachment of serine to tRNA(Ser). Is also able to aminoacylate tRNA(Sec) with serine, to form the misacylated tRNA L-seryl-tRNA(Sec), which will be further converted into selenocysteinyl-tRNA(Sec).
  Evidence for the pathway: by sequence model

Sub-pathway: selenocysteinyl-tRNA(Sec) from L-seryl-tRNA(Sec) (bacterial route)
Step 1 of 1: L-seryl-tRNA(Sec) selenium transferase, gene selA (jhp_1406), UniProt Q9ZJA7, EC 2.9.1.1
  L-seryl-tRNA(Sec) + selenophosphate + H(+) = L-selenocysteinyl-tRNA(Sec) + phosphate [RHEA:22728]
  Cofactors: pyridoxal 5'-phosphate
  Location: Cytoplasm
  Evidence for the pathway: by sequence model
